# amyloid protein-binding protein 2
KEGG ortholog K25806
Symbol: APPBP2

Functional classification
* KEGG Orthology (KO) > Brite Hierarchies > Protein families: genetic information processing > Ubiquitin system
* Ubiquitin system > Ubiquitin ligases (E3) > Multi subunit type E3 > Cul2 complex > Target recognizing subunit

Genes in model organisms
* Homo sapiens (human): APPBP2
* Mus musculus (house mouse): Appbp2
* Drosophila melanogaster (fruit fly): Pat1
* Rattus norvegicus (rat): Appbp2
* Danio rerio (zebrafish): appbp2

Cross-references
* GO: 1990756

References
* Zheng P et al. PAT1, a microtubule-interacting protein, recognizes the basolateral sorting signal of amyloid precursor protein. Proc Natl Acad Sci U S A 95:14745-50 (1998) PMID:9843960
